Regulon: Cobalamin regulon
Species: Vibrio shilonii AK1
Database: RegPrecise 3
Biological process: Cobalamin biosynthesis
Effector: Adenosylcobalamin
Regulator family: RF00174
Regulog: Cobalamin - Vibrionales
Regulator type: RNA regulatory element
Size: 1 genes in 1 operons
Method: comparative genomics reconstruction; positions are relative to the first gene's start codon

Regulated operons:
- btuB. Element: TACCATTCCGCCTAG... at -261 (score 98.9). Genes: btuB (VSAK1_13281): Outer membrane vitamin B12 receptor BtuB.
